EC 2.3.1.48: histone acetyltransferase (BRENDA) (part 10 of 26)

Inhibitors (-) (continued):
- C646; Homo sapiens, Plasmodium falciparum, Mus musculus [Carradori 2014, Kumar 2017, Fiorentino 2018, Sivanandam 2018, Lamparter 2016]
- C646 (CBP/p300-specific histone acetyltransferase inhibitor, that inhibits proliferation of hepatocellular carcinoma cell lines in a dose-dependent manner; CBP/p300-specific histone acetyltransferase inhibitor, that inhibits proliferation of hepatocellular carcinoma cell lines in a dose-dependent manner); Homo sapiens [Inagaki 2016a]
- C646 (specific inhibitor); Homo sapiens [Inagaki 2016b]
- Ca2+; Artemia salina [Cano 1979]
- Ca2+ (Mg2+ or Ca2+ required at low concentration of 5 mM, inhibition at 10-20 mM); Rattus norvegicus [Wiktorowicz 1982]
- Ca2+ (weak); Saccharomyces cerevisiae [Travis 1984]
- catechin; Homo sapiens [Huang 2019]
- CCT004463 (in vivo cell proliferation inhibition); Homo sapiens [Stimson 2005]
- CCT004464 (in vivo cell proliferation inhibition); Homo sapiens [Stimson 2005]
- CCT004465 (in vivo cell proliferation inhibition); Homo sapiens [Stimson 2005]
- CCT004466 (in vivo cell proliferation inhibition); Homo sapiens [Stimson 2005]
- CCT004467 (in vivo cell proliferation inhibition); Homo sapiens [Stimson 2005]
- CCT077791 (IC50: 0.0022-0.0073 mM, in vivo cell proliferation inhibition, reduces acetylation of histones H3 and H4 and alpha-tubulin in cancer cell lines); Homo sapiens [Stimson 2005]
- CCT077792 (IC50: 0.0027-0.015 mM, in vivo cell proliferation inhibition); Homo sapiens [Stimson 2005]
- CCT077796 (IC50: 0.0187-0.0202 mM, in vivo cell proliferation inhibition); Homo sapiens [Stimson 2005]
- CCT079769 (IC50: 0.0547 mM, in vivo cell proliferation inhibition); Homo sapiens [Stimson 2005]
- chondroitin sulfate; Homo sapiens [Buczek-Thomas 2008]
- Co2+; Rattus norvegicus [Wiktorowicz 1982]
- CoA; Drosophila melanogaster, Homo sapiens [Wiegand 1981, Ngo 2019]
- CoA (CoA binds competitively with acetyl-CoA); Saccharomyces cerevisiae [Albaugh 2010]
- CoA (competitive); Rattus norvegicus [Wiktorowicz 1981]
- CoA (competitive versus acetyl-CoA, Gnc5 protein); Saccharomyces cerevisiae [Tanner 2000b]
- CoA (product inhibition); Human immunodeficiency virus 1 [Yang 2014]
- CoA (product inhibition of PCAF protein, competitive against acetyl-CoA); Homo sapiens [Tanner 2000a]
- CoA (reversible); Saccharomyces cerevisiae [Travis 1984]
- CPTH2; Homo sapiens [Liu 2019b, Fiorentino 2018]
- CPTH6 (27% inhibition at 0.1 mM; 40% inhibition at 0.8 mM; 40% inhibition at 0.8 mM); Homo sapiens [Fiorentino 2018]
- CtpB; Homo sapiens [Fiorentino 2018]
- CTX-0124143 (i.e. N'-(2-fluorobenzoyl)naphthalene-2-sulfonohydrazide); Mus musculus [Leaver 2019]
- Cu2+ (5 mM, enzyme form B); Zea mays [Eberharter 1996]
- curcumin; Homo sapiens, Saccharomyces cerevisiae, Rattus norvegicus [Mai 2006, Morimoto 2008, Costi 2007, Madia 2017, Huang 2019, Fiorentino 2018, Thorsheim 2016]
- curcumin (25 microM inhibit histidine-tagged recombinant p300 with purified human HeLa core histone as substrate by about 75%); Homo sapiens [Ravindra 2009]
- curcumin (curcumin affects VP16-mediated recruitment of RNA polymerase II to IE gene promoters by a mechanism independent of p300/CBP histone acetyltransferase activity); Herpes simplex virus [Kutluay 2008]
- curcumin (increase in eNOS mRNA, caused by shear stress, is completely blocked by p300 small interfering RNA; increase in eNOS mRNA, caused by shear stress, is completely blocked by pharmacological inhibition of p300/HAT activity with curcumin); Homo sapiens [Chen 2008]
- curcumin (unspecific); Homo sapiens [Carradori 2014]
- DCH36-06; Homo sapiens [Liu 2019b]
- delphinidin; Homo sapiens [Huang 2019]
- DELTA12-prostaglandin J2; Homo sapiens [Huang 2019]
- desulfo-coenzyme A (dead-end inhibitor, competitive versus acetyl-CoA, Gcn5 protein); Saccharomyces cerevisiae [Tanner 2000b]
- desulfo-coenzyme A (dead-end inhibitor, noncompetitive versus histone H3-peptide and competitive versus actyl-CoA); Homo sapiens [Lau 2000]
- diethyl (1-aminotetradecyl)propanedioate; Homo sapiens [Huang 2019]
- diethyl (1-chlorotetradecyl)propanedioate; Homo sapiens [Huang 2019]
- diethyl (1-hydroxytetradecyl)propanedioate; Homo sapiens [Huang 2019]
- diethyl (pentadecan-2-yl)propanedioate; Homo sapiens [Huang 2019]
- diethyl 2-tetradecylidenemalonate (compound exhibits a significant inhibition of the acetylation of almost any lysine residue explored, with the sole exception of residue K8 of H4. Compound reduces the level of K5Ac of H4 and, more markedly, K16Ac of H4); Homo sapiens [Milite 2011]
- diethyl [(dodecylamino)methylidene]propanedioate; Homo sapiens [Huang 2019]
- diethyl [(naphthalen-1-yl)methylidene]propanedioate; Homo sapiens [Huang 2019]
- diethyl [(naphthalen-2-yl)methylidene]propanedioate; Homo sapiens [Huang 2019]
- diethyl benzylidenepropanedioate; Homo sapiens [Huang 2019]
- diethyl decylidenepropanedioate; Homo sapiens [Huang 2019]
- diethyl dodecylidenepropanedioate; Homo sapiens [Huang 2019]
- diethyl dodecylpropanedioate; Homo sapiens [Huang 2019]
- diethyl pentadecylidenepropanedioate (i.e. SPV106, a long-chain alkylidenemalonate (LoCAM), 74% inhibition at 0.05 mM); Homo sapiens [Fiorentino 2018]
- diethyl tetradecylidenepropanedioate; Homo sapiens [Huang 2019]
- diethyl tetradecylpropanedioate; Homo sapiens [Huang 2019]
- diethyl tridecylidenepropanedioate; Homo sapiens [Huang 2019]
- diethyl tridecylpropanedioate; Homo sapiens [Huang 2019]
- diethyl undecylidenepropanedioate; Homo sapiens [Huang 2019]
- dimethyl sulfoxide (irreversible at 2% v/v); Zea mays [Eberharter 1996]
- dithiothreitol (10 mM: stimulation, 100 mM: inhibition); Rattus norvegicus [Wiktorowicz 1982]
- DNA; Pisum sativum [Mingarro 1993]
- DNA (acetylation of histone H1by the enzymes PCAF and GNC5 is inhibited in vivo by complexing of H1 with DNA); Homo sapiens [Herrera 1997]
- DNA (added DNA forming complexes with the histones inhibits activity); Rattus norvegicus [Fukushima 1980]
- DNA (dsDNA); Drosophila melanogaster [Wiegand 1981]
- DNA (enzyme form A activated by low concentrations, enzyme form B inhibited); Saccharomyces cerevisiae [Lopez-Rodas 1985]
- DNA (in vitro, enzyme form A inhibited, enzyme form B relatively insensitive); Rattus norvegicus [Libby 1980]
- docking of C646 and C646-yne to a structure of p300 (PDB: 3BIY) suggests the two molecules can adopt a similar conformation in the KAT active site; Homo sapiens [Shrimp 2016]
- EDTA (high concentrations); Rattus norvegicus [Libby 1980]
- EDTA (weak); Bos taurus [Libby 1978]
- embelin; Homo sapiens [Fiorentino 2018]
- EML425; Homo sapiens [Fiorentino 2018]
- epigallocatechin-3-gallate; Homo sapiens [Madia 2017, Huang 2019]
- epigallocatechin-3-gallate (EGCG; EGCG; EGCG); Homo sapiens [Fiorentino 2018]
- ethanol (irreversible at 2% v/v); Zea mays [Eberharter 1996]
- etheno-CoA; Saccharomyces cerevisiae [Tanner 2000b]
- ethyl (2E)-2-acetylheptadec-2-enoate; Homo sapiens [Fiorentino 2018]
- ethyl (2E)-2-acetylhexadec-2-enoate; Homo sapiens [Fiorentino 2018]
- ethyl (3E,5E)-3,5-bis[(3-bromo-4-hydroxyphenyl)methylidene]-4-oxocyclohexane-1-carboxylate; Homo sapiens [Huang 2019]
- ethyl 2-decyl-4-hydroxyquinoline-3-carboxylate; Homo sapiens [Mai 2009]
- ethyl 2-methyl-6-([5-[(prop-2-yn-1-yl)amino]pentyl]oxy)quinoline-3-carboxylate; Homo sapiens [Huang 2019, Fiorentino 2018]
- ethyl 2-methylquinoline-3-carboxylate (MC1626); Homo sapiens [Huang 2019]
- ethyl 2-methylquinoline-3-carboxylate (effects in vivo, inhibitory effect on the transcription is fully GCN5-specific, overview); Saccharomyces cerevisiae [Mai 2006]
- ethyl 2-methylquinoline-3-carboxylate (effects in vivo, overview); Homo sapiens [Mai 2006]
- ethyl 3-(5-chloro-3-oxoisothiazol-2(3H)-yl)propanoate; Homo sapiens [Dekker 2009]
- ethyl 4-hydroxy-2-methylquinoline-3-carboxylate; Homo sapiens [Mai 2009, Huang 2019]
- ethyl 4-hydroxy-2-pentadecylquinoline-3-carboxylate; Homo sapiens [Mai 2009]
- ethyl 4-hydroxy-2-pentylquinoline-3-carboxylate; Homo sapiens [Mai 2009]
- ethyl 4-oxo-2-sulfanylidene-6-tetradecyl-1,2,3,4-tetrahydropyrimidine-5-carboxylate; Homo sapiens [Huang 2019]
- ethyl quinoline-3-carboxylate (MC1752); Homo sapiens [Huang 2019]
- Fe2+; Rattus norvegicus [Wiktorowicz 1982]
- Fe2+ (5 mM, enzyme form B); Zea mays [Eberharter 1996]
- gamma-butyrolactone (MB-3); Arabidopsis thaliana [Aquea 2017]
- garcinol; Homo sapiens, Saccharomyces cerevisiae [Mai 2006, Carradori 2014, Madia 2017, Huang 2019, Fiorentino 2018, Thorsheim 2016]
- garcinol (10 microM inhibit histidine-tagged recombinant p300 with purified human HeLa core histone as substrate by about 80%); Homo sapiens [Ravindra 2009]
- garcinol (after induction of hind limb ischemia, blood flow recovery is impaired in both PCAF-/- mice and healthy wild type mice treated with the pharmacological PCAF inhibitor garcinol); Mus musculus [Bastiaansen 2013]
- garcinol (both the acetylation and induction of the inflammatory proteins in elevated glucose levels are significantly inhibited by inhibitors of histone acetyltransferase, such as garcinol and antisense against the histone acetylase, p300); Rattus norvegicus [Kadiyala 2012]
- garcinol (competitive inhibitor versus both acetyl-CoA and histone, docking to the p300 HAT domain encompasses amino acid residues 1284-1673, and inhibition mechanism, overview. Also inhibits PCAF HAT activity, 90% inhibition at 0.04 mM); Homo sapiens [Arif 2009]
- garcinol (garcinaol inhibits TgGCN5b and mediates changes in the parasite transcriptome. Treatment of tachyzoites with garcinol leads to a reduction of global lysine acetylation, particularly on histone H3 and TgGCN5b itself); Toxoplasma gondii [Jeffers 2016a]
- garcinol (isolated from Garcinia indica, inhibits GCN5-mediated lysine acetyltransferase activity and prevents the replication of the parasite. Treatment of tachyzoites with garcinol leads to a reduction of global lysine acetylation, particularly on histone H3 and TgGCN5b itself. transcriptome sequencing (RNA-seq), which reveals increasing aberrant gene expression coincident with increasing concentrations of garcinol. The majority of the genes that are most significantly affected by garcinol are also associated with TgGCN5b in a previously reported chromatin immunoprecipitation assay with microarray technology analysis. The dysregulated gene expression induced by garcinol significantly inhibits Toxoplasma tachyzoite replication, and the concentrations used exhibit no overt toxicity on human host cells. Garcinol also reduces autoacetylation of TgGCN5b, garcinol treatment results in a 65% reduction in the acetylation level of HA-tagged TgGCN5b. Garcinol-mediated changes in the parasite transcriptome, overview); Toxoplasma gondii [Jeffers 2016b]
- geminin (a Cdt1 repressor, inhibits HBO1 acetylase activity in a a Cdt1-dependent manner in the context of a Cdt1-HBO1 complex, and it associates with origins and inhibits H4 acetylation and licensing in vivo, but geminin does not block the interaction of Cdt1 with HBO1 in vitro or Cdt1-dependent recruitment of HBO1 to replication origins in vivo); Homo sapiens [Miotto 2010]
- H3-CoA-20; Homo sapiens, Saccharomyces cerevisiae [Mai 2006]
- H3-CoA-20 (IC50: 0.034-0.064 mM); Homo sapiens [Stimson 2005]
- H3-CoA-20-Tat (IC50: 0.012 mM, recombinant enzyme); Homo sapiens [Guidez 2005]
- HC toxin (cyclic tetrapeptide, decreases enzyme form B expression); Zea mays [Lusser 1999]
- heparan sulfate proteoglycans (heparan sulfate proteoglycans isolated from corneal and pulmonary fibroblasts inhibit HAT activity with similar effectiveness as heparin); Homo sapiens [Buczek-Thomas 2008]
- heparin (ability of heparin to inhibit HAT is dependent upon its size and structure: small heparin-derived oligosaccharides (above 8 sugars) and N-desulfated or O-desulfated heparin show reduced inhibitory activity. Heparin is shown to bind to pCAF. Enzyme assays indicate that heparin shows the characteristics of a competitive-like inhibitor causing a 50fold increase in the Km of pCAF for histone H4); Homo sapiens [Buczek-Thomas 2008]
- heptylbenzene; Homo sapiens [Huang 2019]
- Hg2+; Rattus norvegicus [Wiktorowicz 1982]
- histone (histone H1 acetylation is inhibited by all other histone fractions); Artemia salina [Cano 1979]
- histone (histones H2A, H2B, and H3); Drosophila melanogaster [Wiegand 1981]
- histone (inhibits spermidine acetylation, enzyme forms A and B); Rattus norvegicus [Libby 1980]
- histone H3-peptide mutant K14A (dead-end inhibitor analogue, mutant histone H3 -peptide consisting of amino acid residues 3-20 K14A); Homo sapiens [Lau 2000]
- histone H4; Drosophila melanogaster [Wiegand 1981]
- hyaluronic acid; Homo sapiens [Buczek-Thomas 2008]
- iodoacetamide; Sus scrofa [Kelner 1984]
- iodoacetamide (enzyme form A is more sensitive than enzyme form B); Bos taurus [Sures 1980]
- isogarcinol; Homo sapiens [Huang 2019, Fiorentino 2018]
- isogarcinol (10 microM inhibit histidine-tagged recombinant p300 with purified human HeLa core histone as substrate by about 70%); Homo sapiens [Ravindra 2009]
- isogarcinol (competitive inhibitor versus both acetyl-CoA and histone, docking to the p300 HAT domain encompasses amino acid residues 1284-1673, and inhibition mechanism, overview. Also inhibits PCAF HAT activity to maximally 50%); Homo sapiens [Arif 2009]
- Isopropanol (irreversible at 2% v/v); Zea mays [Eberharter 1996]
- isothiazole; Homo sapiens [Huang 2019]
- isothiazolone; Homo sapiens, Saccharomyces cerevisiae [Mai 2006]
- isothiazolone (binds irreversibly to proteins via thiol interactions); Homo sapiens [Stimson 2005]
- K+ (175 mM: 50% inhibition); Sus scrofa [Kelner 1984]
- K+ (strong); Artemia salina [Cano 1979]
- Keratan sulfate; Homo sapiens [Buczek-Thomas 2008]
- L-Lys-CoA; Homo sapiens [Huang 2019]
- L002 (i.e. NSC764414); Homo sapiens [Fiorentino 2018]
- LTK-14; Homo sapiens [Fiorentino 2018]
- LTK14 (20 microM inhibit histidine-tagged recombinant p300 with purified human HeLa core histone as substrate by about 70%); Homo sapiens [Ravindra 2009]
- LTK14 (noncompetitive inhibitor versus both acetyl-CoA and histone, docking to the p300 HAT domain encompasses amino acid residues 1284-1673, and inhibition mechanism, overview); Homo sapiens [Arif 2009]
- Lys-CoA; Homo sapiens, Saccharomyces cerevisiae [Mai 2006, Costi 2007, Madia 2017, Fiorentino 2018]
- Lys-CoA (IC50: 310-420 nM); Homo sapiens [Stimson 2005]
- Lys-CoA (autoacetylation IC50: 100 nM, below); Homo sapiens [Karanam 2006]
- Lys-CoA-Tat (IC50: 250 nM, recombinant enzyme, complete inhibition of acetylation of the promyelotic leukemia zinc finger gene); Homo sapiens [Guidez 2005]
- MB-3; Homo sapiens, Saccharomyces cerevisiae [Mai 2006]
- MB-3 (an alpha-methylene-gamma-butyrolactone, shows reversible, noncovalent mode of inhibition; an alpha-methylene-gamma-butyrolactone, shows reversible, noncovalent mode of inhibition); Homo sapiens [Fiorentino 2018]
- MC 1823; Homo sapiens [Liu 2019b]
- MC1626; Homo sapiens [Fiorentino 2018]
- MC1752; Homo sapiens [Fiorentino 2018]
- MC1823; Homo sapiens [Fiorentino 2018]
- methyl 2-(5-chloro-3-oxoisothiazol-2(3H)-yl)ethanoate; Homo sapiens [Dekker 2009]
- methyl 3-(3-oxoisothiazol-2(3H)-yl)propanoate; Homo sapiens [Dekker 2009]
- methyl 3-(4,5-dichloro-1-oxido-3-oxoisothiazol-2(3H)-yl)propanoate; Homo sapiens [Ghizzoni 2009]
- methyl 3-(4,5-dichloro-3-oxoisothiazol-2(3H)-yl)propanoate; Homo sapiens [Ghizzoni 2009]
- methyl 3-(5-chloro-1,3-dioxo-1,3-dihydro-2H-1l4,2-thiazol-2-yl)propanoate; Homo sapiens [Huang 2019]
- methyl 3-(5-chloro-1-oxido-3-oxoisothiazol-2(3H)-yl)propanoate; Homo sapiens [Dekker 2009, Ghizzoni 2009]
- methyl 3-(5-chloro-3-oxo-1,2-thiazol-2(3H)-yl)propanoate; Homo sapiens [Huang 2019]
- methyl 3-(5-chloro-3-oxoisothiazol-2(3H)-yl)propanoate; Homo sapiens [Ghizzoni 2009]
- methyl 3-(5-chloro-3-oxoisothiazol-2(3H)-yl)propanoic acid; Homo sapiens [Dekker 2009]
- methyl 3-(5-chloro-4-methyl-1,3-dioxo-1,3-dihydro-2H-1l4,2-thiazol-2-yl)propanoate; Homo sapiens [Huang 2019]
- methyl 3-(5-chloro-4-methyl-1-oxido-3-oxoisothiazol-2(3H)-yl)propanoate; Homo sapiens [Ghizzoni 2009]
- methyl 3-(5-chloro-4-methyl-3-oxoisothiazol-2(3H)-yl)propanoate; Homo sapiens [Ghizzoni 2009]
- methyl 3-[(5-chloro-1,2-thiazol-3-yl)amino]propanoate; Homo sapiens [Huang 2019]
- methyl 3-[(5-chloroisothiazol-3-yl)amino]propanoate; Homo sapiens [Dekker 2009]
- methyl 3-[4-[[(benzyloxy)carbonyl]amino]-5-chloro-3-oxo-1,2-thiazol-2(3H)-yl]propanoate; Homo sapiens [Huang 2019]
- methyl 3-[4-chloro-5-(dodecylthio)-1-oxido-3-oxoisothiazol-2(3H)-yl]propanoate; Homo sapiens [Ghizzoni 2009]
- methyl 3-[4-{[(benzyloxy)carbonyl]amino}-5-chloro-3-oxoisothiazol-2(3H)-yl]propanoate; Homo sapiens [Dekker 2009]
- methyl 3-[5-(dodecylthio)-1-oxido-3-oxoisothiazol-2(3H)-yl] propanoate; Homo sapiens [Ghizzoni 2009]
- methyl 4-(3-oxoisothiazol-2(3H)-yl)butanoate; Homo sapiens [Dekker 2009]
- methyl 4-(5-chloro-3-oxoisothiazol-2(3H)-yl)butanoate; Homo sapiens [Dekker 2009]
- methyl 5-(5-chloro-3-oxoisothiazol-2(3H)-yl)pentanoate; Homo sapiens [Dekker 2009]
- methyl 6-(5-chloro-3-oxoisothiazol-2(3H)-yl)hexanoate; Homo sapiens [Dekker 2009]
- MG149; Homo sapiens [Huang 2019]
- MG149 (complete inhibition at 0.05 mM); Homo sapiens [Zhang 2018b]
- Mg2+; Artemia salina [Cano 1979]
- Mg2+ (37 mM: 50% inhibition); Sus scrofa [Kelner 1984]
- Mg2+ (Mg2+ or Ca2+ required at low concentration, 5 mM, inhibition at 10-20 mM); Rattus norvegicus [Wiktorowicz 1982]
- Mg2+ (no inhibition); Bos taurus [Libby 1978]
- Mg2+ (weak); Saccharomyces cerevisiae [Travis 1984]
- Mn2+; Rattus norvegicus, Artemia salina [Wiktorowicz 1982, Cano 1979]
- Mn2+ (no inhibition); Bos taurus [Libby 1978]
- montelukast (decreases HAT activity by attenuating the activating effect of TNF-alpha); Homo sapiens [Tahan 2008]
- N'-( 2-fluoro-[1,1'- biphenyl]-3-carbonyl)-benzenesulfonohydrazide; Mus musculus [Leaver 2019]
- N'-(2,3-difluorobenzoyl)benzenesulfonohydrazide; Mus musculus [Leaver 2019]
- N'-(2,3-difluorobenzoyl)naphthalene-2-sulfonohydrazide; Mus musculus [Leaver 2019]
- N'-(2,6-difluorobenzene-1-sulfonyl)-3-fluoro-5-[(propan-2-yl)oxy]benzohydrazide; Homo sapiens [Priebbenow 2020]
- N'-(2,6-difluorobenzene-1-sulfonyl)-3-fluoro-5-propoxybenzohydrazide; Homo sapiens [Priebbenow 2020]
- N'-(2,6-difluorobenzene-1-sulfonyl)-3-methoxy-5-[(propan-2-yl)oxy]benzohydrazide; Homo sapiens [Priebbenow 2020]
- N'-(2,6-difluorobenzene-1-sulfonyl)-3-methyl-5-[(propan-2-yl)oxy]benzohydrazide; Homo sapiens [Priebbenow 2020]
- N'-(2-dluorobenzoyl)-4-methylbenzenesulfonohydrazide; Mus musculus [Leaver 2019]
- N'-(2-fluoro-3-(trifluoromethyl)benzoyl)-benzenesulfonohydrazide; Mus musculus [Leaver 2019]
- N'-(2-fluoro-3-(trifluoromethyl)benzoyl)naphthalene-2-sulfonohydrazide; Mus musculus [Leaver 2019]
- N'-(2-fluoro-3-methoxybenzoyl)benzenesulfonohydrazide; Mus musculus [Leaver 2019]
- N'-(2-fluoro-3-methyl-5-((2-methylallyl)oxy)benzoyl)-benzenesulfonohydrazide; Homo sapiens [Priebbenow 2020]
- N'-(2-fluoro-3-methyl-5-((2-methylallyl)oxy)benzoyl)benzenesulfonohydrazide; Homo sapiens [Priebbenow 2020]
- N'-(2-fluoro-3-methyl-5-(1H-pyrazol-1-yl)benzoyl)benzenesulfonohydrazide; Homo sapiens [Priebbenow 2020]
- N'-(2-fluoro-3-methyl-5-(2H-1,2,3-triazol-2-yl)benzoyl)-naphthalene-2-sulfonohydrazide; Homo sapiens [Priebbenow 2020]
- N'-(2-fluoro-3-methyl-5-(3-methyl-1H-pyrazol-1-yl)benzoyl)-benzenesulfonohydrazide; Homo sapiens [Priebbenow 2020]
- N'-(2-fluoro-3-methyl-5-(3-methyl-1H-pyrazol-1-yl)benzoyl)benzenesulfonohydrazide; Homo sapiens [Priebbenow 2020]
- N'-(2-fluoro-3-methyl-5-(4-methyl-1H-pyrazol-1-yl)benzoyl)-benzenesulfonohydrazide; Homo sapiens [Priebbenow 2020]
- N'-(2-fluoro-3-methyl-5-(4-methyl-1H-pyrazol-1-yl)benzoyl)benzenesulfonohydrazide; Homo sapiens [Priebbenow 2020]
- N'-(2-fluoro-3-methyl-5-(5-methyl-1H-pyrazol-1-yl)benzoyl)benzenesulfonohydrazide; Homo sapiens [Priebbenow 2020]
- N'-(2-fluoro-3-methylbenzoyl)benzenesulfonohydrazide; Mus musculus [Leaver 2019]
- N'-(2-fluoro-3-methylbenzoyl)naphthalene-2-sulfonohydrazide; Mus musculus [Leaver 2019]
- N'-(2-fluoro-5-(1H-pyrazol-1-yl)benzoyl)benzenesulfonohydrazide; Homo sapiens [Priebbenow 2020]
- N'-(2-fluoro-5-(2H-1,2,3-triazol-2-yl)benzoyl)benzenesulfonohydrazide; Homo sapiens [Priebbenow 2020]
- N'-(2-fluoro-5-(3-methyl-1H-pyrazol-1-yl)benzoyl)benzenesulfonohydrazide; Homo sapiens [Priebbenow 2020]
- N'-(2-fluoro-5-(4-fluoro-1H-pyrazol-1-yl)-3-methylbenzoyl)benzenesulfonohydrazide; Homo sapiens [Priebbenow 2020]
- N'-(2-fluoro-5-(4-methyl-1H-pyrazol-1-yl)benzoyl)benzenesulfonohydrazide; Homo sapiens [Priebbenow 2020]
- N'-(2-fluoro-5-(furan-2-yl)-3-methylbenzoyl)benzenesulfonohydrazide; Homo sapiens [Priebbenow 2020]
- N'-(2-fluoro-5-(furan-2-yl)benzoyl)benzenesulfonohydrazide; Homo sapiens [Priebbenow 2020]
- N'-(2-fluoro-5-(pyridin-2-yl)benzoyl)benzenesulfonohydrazide; Homo sapiens [Priebbenow 2020]
- N'-(2-fluoro-5-isopropoxy-3-methylbenzoyl)benzenesulfonohydrazide; Homo sapiens [Priebbenow 2020]
- N'-(2-fluoro-5-isopropoxybenzoyl)benzenesulfonohydrazide; Homo sapiens [Priebbenow 2020]
- N'-(2-fluoro-5-methylbenzoyl)naphthalene-2-sulfonohydrazide; Mus musculus [Leaver 2019]
- N'-(2-fluoro-5-propoxybenzoyl)benzenesulfonohydrazide; Homo sapiens [Priebbenow 2020]
- N'-(2-fluorobenzene-1-sulfonyl)-3-(furan-2-yl)-5-methoxybenzohydrazide; Homo sapiens [Priebbenow 2020]
- N'-(2-fluorobenzene-1-sulfonyl)-3-(furan-2-yl)-5-methylbenzohydrazide; Homo sapiens [Priebbenow 2020]
- N'-(2-fluorobenzene-1-sulfonyl)-3-(naphthalen-2-yl)benzohydrazide; Homo sapiens [Priebbenow 2020]
- N'-(2-fluorobenzene-1-sulfonyl)-3-(pyrimidin-2-yl)benzohydrazide; Homo sapiens [Priebbenow 2020]
- N'-(2-fluorobenzene-1-sulfonyl)-3-(pyrimidin-4-yl)benzohydrazide; Homo sapiens [Priebbenow 2020]
- N'-(2-fluorobenzene-1-sulfonyl)-3-(trifluoromethoxy)benzohydrazide; Homo sapiens [Priebbenow 2020]
- N'-(2-fluorobenzene-1-sulfonyl)-3-methoxy-5-(pyridin-2-yl)benzohydrazide; Homo sapiens [Priebbenow 2020]
- N'-(2-fluorobenzene-1-sulfonyl)-3-methyl-5-(pyridin-2-yl)benzohydrazide; Homo sapiens [Priebbenow 2020]
- N'-(2-fluorobenzene-1-sulfonyl)-3-methyl-5-(pyrimidin-2-yl)benzohydrazide; Homo sapiens [Priebbenow 2020]
- N'-(2-fluorobenzene-1-sulfonyl)benzohydrazide; Homo sapiens [Priebbenow 2020]
- N'-(2-fluorobenzoyl)-2-methoxybenzenesulfonohydrazide; Mus musculus [Leaver 2019]
- N'-(2-fluorobenzoyl)-2-methylbenzenesulfonohydrazide; Mus musculus [Leaver 2019]
- N'-(2-fluorobenzoyl)-3-methoxybenzenesulfonohydrazide; Mus musculus [Leaver 2019]
- N'-(2-fluorobenzoyl)-3-methylbenzenesulfonohydrazide; Mus musculus [Leaver 2019]
- N'-(2-fluorobenzoyl)-4-methoxybenzenesulfonohydrazide; Mus musculus [Leaver 2019]
- N'-(2-methoxybenzoyl)naphthalene-2-sulfonohydrazide; Mus musculus [Leaver 2019]
- N'-(2-methylbenzoyl)naphthalene-2-sulfonohydrazide; Mus musculus [Leaver 2019]
- N'-(2-phenylisonicotinoyl)benzenesulfonohydrazide; Mus musculus [Leaver 2019]
- N'-(3-(1,2,4-oxadiazol-3-yl)benzoyl)-2-fluorobenzenesulfonohydrazide; Homo sapiens [Priebbenow 2020]
- N'-(3-(1,3,4-oxadiazol-2-yl)benzoyl)-2-fluorobenzenesulfonohydrazide; Homo sapiens [Priebbenow 2020]
- N'-(3-(1H-pyrazol-1-yl)benzoyl)-2-fluorobenzenesulfonohydrazide; Homo sapiens [Priebbenow 2020]
- N'-(3-(1H-pyrazol-1-yl)benzoyl)benzenesulfonohydrazide; Mus musculus, Homo sapiens [Leaver 2019, Priebbenow 2020]
- N'-(3-(3,5-dimethyl-1H-pyrazol-1-yl)benzoyl)-2-fluorobenzenesulfonohydrazide; Homo sapiens [Priebbenow 2020]

References:
[Libby 1978] Libby, P.R. Calf liver nuclear N-acetyltransferases. Purification and properties of two enzymes with both spermidine acetyltransferase and histone acetyltransferase activities (1978), J. Biol. Chem., 253, 233-237.
[Fukushima 1980] Fukushima, M.; Ota, K.; Fujimoto, D.; Horiuchi, K. Nucleosome-histone acetyltransferase from rat liver chromatin (1980), Biochem. Biophys. Res. Commun., 92, 1409-1414.
[Libby 1980] Libby, P.R. Rat liver nuclear N-acetyltransferases: separation of two enzymes with both histone and spermidine acetyltransferase activity (1980), Arch. Biochem. Biophys., 203, 384-389.
[Lopez-Rodas 1985] Lopez-Rodas, G.; Perez-Ortin, J.E.; Tordera, V.; Salvador, M.L.; Franco, L. Partial purification and properties of two histone acetyltransferases from the yeast, Saccharomyces cerevisiae (1985), Arch. Biochem. Biophys., 239, 184-190.
[Travis 1984] Travis, G.H.; Colavito-Shepanski, M.; Grunstein, M. Extensive purification and characterization of chromatin-bound histone acetyltransferase from Saccharomyces cerevisiae (1984), J. Biol. Chem., 259, 14406-14412.
[Kelner 1984] Kelner, D.N.; McCarty, K.S. Porcine liver nuclear histone acetyltransferase. Partial purification and basic properties (1984), J. Biol. Chem., 259, 3413-3419.
[Wiktorowicz 1981] Wiktorowicz, J.E.; Campos, K.L.; Bonner, J. Substrate and product inhibition initial rate kinetics of histone acetyltransferase (1981), Biochemistry, 20, 1464-1467.
[Wiktorowicz 1982] Wiktorowicz, J.E.; Bonner, J. Studies on histone acetyltransferase. Partial purification and basic properties (1982), J. Biol. Chem., 257, 12893-12900.
[Wiegand 1981] Wiegand, R.C.; Brutlag, D.L. Histone acetylase from Drosophila melanogaster specific for H4 (1981), J. Biol. Chem., 256, 4578-4583.
[Sures 1980] Sures, I.; Gallwitz, D. Histone-specific acetyltransferases from calf thymus. Isolation, properties, and substrate specificity of three different enzymes (1980), Biochemistry, 19, 943-951.
[Cano 1979] Cano, A.; Pestana, A. Purification and properties of a histone acetyltransferase from Artemia salina, highly efficient with H1 histone (1979), Eur. J. Biochem., 97, 65-72.
[Eberharter 1996] Eberharter, A.; Lechner, T.; Goralik-Schramel, M.; Loidl, P. Purification and characterization of the cytoplasmic histone acetyltransferase B of maize embryos (1996), FEBS Lett., 386, 75-81.
[Mingarro 1993] Mingarro, I.; Sendra, R.; Salvador, M.L.; Franco, L. Site specificity of pea histone acetyltransferase B in vitro (1993), J. Biol. Chem., 268, 13248-13252.
[Herrera 1997] Herrera, J.E.; Bergel, M.; Yang, X.J.; Nakatani, Y.; Bustin, M. The histone acetyltransferase activity of human GCN5 and PCAF is stabilized by coenzymes (1997), J. Biol. Chem., 272, 27253-27258.
[Lusser 1999] Lusser, A.; Eberharter, A.; Loidl, A.; Goralik-Schramel, M.; Horngacher, M.; Haas, H.; Loidl, P. Analysis of the histone acetyltransferase B complex of maize embryos (1999), Nucleic Acids Res., 27, 4427-4435.
[Tanner 2000a] Tanner, K.G.; Langer, M.R.; Denu, J.M. Kinetic mechanism of human histone acetyltransferase P/CAF (2000), Biochemistry, 39, 11961-11969.
[Lau 2000] Lau, O.D.; Courtney, A.D.; Vassilev, A.; Marzilli, L.A.; Cotter, R.J.; Nakatani, Y.; Cole, P.A. P300/CBP-associated factor histone acetyltransferase processing of a peptide substrate. Kinetic analysis of the catalytic mechanism (2000), J. Biol. Chem., 275, 21953-21959.
[Tanner 2000b] Tanner, K.G.; Langer, M.R.; Kim, Y.; Denu, J.M. Kinetic mechanism of the histone acetyltransferase GCN5 from yeast (2000), J. Biol. Chem., 275, 22048-22055.
[Karanam 2006] Karanam, B.; Jiang, L.; Wang, L.; Kelleher, N.L.; Cole, P.A. Kinetic and mass spectrometric analysis of p300 histone acetyltransferase domain autoacetylation (2006), J. Biol. Chem., 281, 40292-40301.
[Mai 2006] Mai, A.; Rotili, D.; Tarantino, D.; Ornaghi, P.; Tosi, F.; Vicidomini, C.; Sbardella, G.; Nebbioso, A.; Miceli, M.; Altucci, L.; Filetici, P. Small-molecule inhibitors of histone acetyltransferase activity: identification and biological properties (2006), J. Med. Chem., 49, 6897-6907.
[Stimson 2005] Stimson, L.; Rowlands, M.G.; Newbatt, Y.M.; Smith, N.F.; Raynaud, F.I.; Rogers, P.; Bavetsias, V.; Gorsuch, S.; Jarman, M.; Bannister, A.; Kouzarides, T.; McDonald, E.; Workman, P.; Aherne, G.W. Isothiazolones as inhibitors of PCAF and p300 histone acetyltransferase activity (2005), Mol. Cancer Ther., 4, 1521-1532.
[Guidez 2005] Guidez, F.; Howell, L.; Isalan, M.; Cebrat, M.; Alani, R.M.; Ivins, S.; Hormaeche, I.; McConnell, M.J.; Pierce, S.; Cole, P.A.; Licht, J.; Zelent, A. Histone acetyltransferase activity of p300 is required for transcriptional repression by the promyelocytic leukemia zinc finger protein (2005), Mol. Cell. Biol., 25, 5552-5566.
[Tahan 2008] Tahan, F.; Jazrawi, E.; Moodley, T.; Rovati, G.E.; Adcock, I.M. Montelukast inhibits tumour necrosis factor-alpha-mediated interleukin-8 expression through inhibition of nuclear factor-kappaB p65-associated histone acetyltransferase activity (2008), Clin. Exp. Allergy, 38, 805-811.
[Buczek-Thomas 2008] Buczek-Thomas, J.A.; Hsia, E.; Rich, C.B.; Foster, J.A.; Nugent, M.A. Inhibition of histone acetyltransferase by glycosaminoglycans (2008), J. Cell. Biochem., 105, 108-120.
[Morimoto 2008] Morimoto, T.; Sunagawa, Y.; Kawamura, T.; Takaya, T.; Wada, H.; Nagasawa, A.; Komeda, M.; Fujita, M.; Shimatsu, A.; Kita, T.; Hasegawa, K. The dietary compound curcumin inhibits p300 histone acetyltransferase activity and prevents heart failure in rats (2008), J. Clin. Invest., 118, 868-878.
[Costi 2007] Costi, R.; Di Santo, R.; Artico, M.; Miele, G.; Valentini, P.; Novellino, E.; Cereseto, A. Cinnamoyl compounds as simple molecules that inhibit p300 histone acetyltransferase (2007), J. Med. Chem., 50, 1973-1977.
[Kutluay 2008] Kutluay, S.B.; Doroghazi, J.; Roemer, M.E.; Triezenberg, S.J. Curcumin inhibits herpes simplex virus immediate-early gene expression by a mechanism independent of p300/CBP histone acetyltransferase activity (2008), Virology, 373, 239-247.
[Mai 2009] Mai, A.; Rotili, D.; Tarantino, D.; Nebbioso, A.; Castellano, S.; Sbardella, G.; Tini, M.; Altucci, L. Identification of 4-hydroxyquinolines inhibitors of p300/CBP histone acetyltransferases (2009), Bioorg. Med. Chem. Lett., 19, 1132-1135.
[Dekker 2009] Dekker, F.J.; Ghizzoni, M.; van der Meer, N.; Wisastra, R.; Haisma, H.J. Inhibition of the PCAF histone acetyl transferase and cell proliferation by isothiazolones (2009), Bioorg. Med. Chem., 17, 460-466.
[Ghizzoni 2009] Ghizzoni, M.; Haisma, H.J.; Dekker, F.J. Reactivity of isothiazolones and isothiazolone-1-oxides in the inhibition of the PCAF histone acetyltransferase (2009), Eur. J. Med. Chem., 44, 4855-4861.
[Chen 2008] Chen, W.; Bacanamwo, M.; Harrison, D.G. Activation of p300 histone acetyltransferase activity is an early endothelial response to laminar shear stress and is essential for stimulation of endothelial nitric-oxide synthase mRNA transcription (2008), J. Biol. Chem., 283, 16293-16298.
[Ravindra 2009] Ravindra, K.C.; Selvi, B.R.; Arif, M.; Reddy, B.A.; Thanuja, G.R.; Agrawal, S.; Pradhan, S.K.; Nagashayana, N.; Dasgupta, D.; Kundu, T.K. Inhibition of lysine acetyltransferase KAT3B/p300 activity by a naturally occurring hydroxynaphthoquinone, plumbagin (2009), J. Biol. Chem., 284, 24453-24464.
[Arif 2009] Arif, M.; Pradhan, S.K.; Thanuja, G.R.; Vedamurthy, B.M.; Agrawal, S.; Dasgupta, D.; Kundu, T.K. Mechanism of p300 specific histone acetyltransferase inhibition by small molecules (2009), J. Med. Chem., 52, 267-277.
[Miotto 2010] Miotto, B.; Struhl, K. HBO1 histone acetylase activity is essential for DNA replication licensing and inhibited by geminin (2010), Mol. Cell, 37, 57-66.
[Albaugh 2010] Albaugh, B.N.; Kolonko, E.M.; Denu, J.M. Kinetic mechanism of the Rtt109-Vps75 histone acetyltransferase-chaperone complex (2010), Biochemistry, 49, 6375-6385.
[Milite 2011] Milite, C.; Castellano, S.; Benedetti, R.; Tosco, A.; Ciliberti, C.; Vicidomini, C.; Boully, L.; Franci, G.; Altucci, L.; Mai, A.; Sbardella, G. Modulation of the activity of histone acetyltransferases by long chain alkylidenemalonates (LoCAMs) (2011), Bioorg. Med. Chem., 19, 3690-3701.
[Kadiyala 2012] Kadiyala, C.S.; Zheng, L.; Du, Y.; Yohannes, E.; Kao, H.Y.; Miyagi, M.; Kern, T.S. Acetylation of retinal histones in diabetes increases inflammatory proteins: effects of minocycline and manipulation of histone acetyltransferase (HAT) and histone deacetylase (HDAC) (2012), J. Biol. Chem., 287, 25869-25880.
[Jeffers 2016a] Jeffers, V.; Gao, H.; Checkley, L.A.; Liu, Y.; Ferdig, M.T.; Sullivan, W.J. Garcinol inhibits GCN5-mediated lysine acetyltransferase activity and prevents replication of the parasite Toxoplasma gondii (2016), Antimicrob. Agents Chemother., 60, 2164-2170.
[Bastiaansen 2013] Bastiaansen, A.J.; Ewing, M.M.; de Boer, H.C.; van der Pouw Kraan, T.C.; de Vries, M.R.; Peters, E.A.; Welten, S.M.; Arens, R.; Moore, S.M.; Faber, J.E.; Jukema, J.W.; Hamming, J.F.; Nossent, A.Y.; Quax, P.H. Lysine acetyltransferase PCAF is a key regulator of arteriogenesis (2013), Arterioscler. Thromb. Vasc. Biol., 33, 1902-1910.
[Yang 2014] Yang, C.; Ngo, L.; Zheng, Y.G. Rational design of substrate-based multivalent inhibitors of the histone acetyltransferase Tip60 (2014), ChemMedChem, 9, 537-541.
[Carradori 2014] Carradori, S.; Rotili, D.; De Monte, C.; Lenoci, A.; D'Ascenzio, M.; Rodriguez, V.; Filetici, P.; Miceli, M.; Nebbioso, A.; Altucci, L.; Secci, D.; Mai, A. Evaluation of a large library of (thiazol-2-yl)hydrazones and analogues as histone acetyltransferase inhibitors: enzyme and cellular studies (2014), Eur. J. Med. Chem., 80, 569-578.
[Inagaki 2016a] Inagaki, Y.; Shiraki, K.; Sugimoto, K.; Yada, T.; Tameda, M.; Ogura, S.; Yamamoto, N.; Takei, Y.; Ito, M. Epigenetic regulation of proliferation and invasion in hepatocellular carcinoma cells by CBP/p300 histone acetyltransferase activity (2016), Int. J. Oncol., 48, 533-540.
[Shrimp 2016] Shrimp, J.H.; Sorum, A.W.; Garlick, J.M.; Guasch, L.; Nicklaus, M.C.; Meier, J.L. Characterizing the covalent targets of a small molecule inhibitor of the lysine acetyltransferase P300 (2016), ACS Med. Chem. Lett., 7, 151-155 .
[Jeffers 2016b] Jeffers, V.; Gao, H.; Checkley, L.A.; Liu, Y.; Ferdig, M.T.; Sullivan, W.J. Garcinol inhibits GCN5-mediated lysine acetyltransferase activity and prevents replication of the parasite Toxoplasma gondii (2016), Antimicrob. Agents Chemother., 60, 2164-2170 .
[Aquea 2017] Aquea, F.; Timmermann, T.; Herrera-Vasquez, A. Chemical inhibition of the histone acetyltransferase activity in Arabidopsis thaliana (2017), Biochem. Biophys. Res. Commun., 483, 664-668 .
[Ngo 2019] Ngo, L.; Brown, T.; Zheng, Y.G. Bisubstrate inhibitors to target histone acetyltransferase 1 (2019), Chem. Biol. Drug Des., 93, 865-873 .
[Madia 2017] Madia, V.; Benedetti, R.; Barreca, M.; Ngo, L.; Pescatori, L.; Messore, A.; Pupo, G.; Saccoliti, F.; Valente, S.; Mai, A.; Scipione, L.; Zheng, Y.; Tintori, C.; Botta, M.; Cecchetti, V.; Altucci, L.; Di Santo, R.; Costi, R. Structure-activity relationships on cinnamoyl derivatives as inhibitors of p300 histone acetyltransferase (2017), ChemMedChem, 12, 1359-1368 .
[Kumar 2017] Kumar, A.; Bhowmick, K.; Vikramdeo, K.; Mondal, N.; Subbarao, N.; Dhar, S. Designing novel inhibitors against histone acetyltransferase (HAT  GCN5) of Plasmodium falciparum (2017), Eur. J. Med. Chem., 138, 26-37 .
[Zhang 2018b] Zhang, R.; Wang, J.; Zhao, L.; Liu, S.; Du, D.; Ding, H.; Chen, S.; Yue, L.; Liu, Y.C.; Zhang, C.; Liu, H.; Luo, C. Identification of novel inhibitors of histone acetyltransferase hMOF through high throughput screening (2018), Eur. J. Med. Chem., 157, 867-876 .
[Huang 2019] Huang, M.; Huang, J.; Zheng, Y.; Sun, Q. Histone acetyltransferase inhibitors An overview in synthesis, structure-activity relationship and molecular mechanism (2019), Eur. J. Med. Chem., 178, 259-286 .
[Liu 2019b] Liu, R.; Zhang, Z.; Yang, H.; Zhou, K.; Geng, M.; Zhou, W.; Zhang, M.; Huang, X.; Li, Y. Design, synthesis, and biological evaluation of a new class of histone acetyltransferase p300 inhibitors (2019), Eur. J. Med. Chem., 180, 171-190 .
[Fiorentino 2018] Fiorentino, F.; Mai, A.; Rotili, D. Lysine acetyltransferase inhibitors structure-activity relationships and potential therapeutic implications (2018), Future Med. Chem., 10, 1067-1091 .
[Thorsheim 2016] Thorsheim, K.; Persson, A.; Siegbahn, A.; Tykesson, E.; Westergren-Thorsson, G.; Mani, K.; Ellervik, U. Disubstituted naphthyl beta-D-xylopyranosides Synthesis, GAG priming, and histone acetyltransferase (HAT) inhibition (2016), Glycoconj. J., 33, 245-257 .
[Inagaki 2016b] Inagaki, Y.; Shiraki, K.; Sugimoto, K.; Yada, T.; Tameda, M.; Ogura, S.; Yamamoto, N.; Takei, Y.; Ito, M. Epigenetic regulation of proliferation and invasion in hepatocellular carcinoma cells by CBP/p300 histone acetyltransferase activity (2016), Int. J. Oncol., 48, 533-540 .
[Sivanandam 2018] Sivanandam, M.; Saravanan, K.; Kumaradhas, P. Insights into intermolecular interactions, electrostatic properties and the stability of C646 in the binding pocket of p300 histone acetyltransferase enzyme A combined molecular dynamics and charge density study (2018), J. Biomol. Struct. Dyn., 36, 3246-3264 .
[Leaver 2019] Leaver, D.; Cleary, B.; Nguyen, N.; Priebbenow, D.; Lagiakos, H.; Sanchez, J.; Xue, L.; Huang, F.; Sun, Y.; Mujumdar, P.; Mudududdla, R.; Varghese, S.; Teguh, S.; Charman, S.; White, K.; Katneni, K.; Cuellar, M.; Strasser, J.; Dahlin, J.; Walters, M. Discovery of benzoylsulfonohydrazides as potent inhibitors of the histone acetyltransferase KAT6A (2019), J. Med. Chem., 62, 7146-7159 .
[Priebbenow 2020] Priebbenow, D.L.; Leaver, D.J.; Nguyen, N.; Cleary, B.; Lagiakos, H.R.; Sanchez, J.; Xue, L.; Huang, F.; Sun, Y.; Mujumdar, P.; Mudududdla, R.; Varghese, S.; Teguh, S.; Charman, S.A.; White, K.L.; Shackleford, D.M.; Katneni, K.; Cuellar, M.; Strasser, J.M.; Dahlin, J.L.; Walters, M.A.; Street, I.P.; Monahan, B.J.; Jarman, K.E.; Jousset Sabroux, H.; Falk, H.; Chung, M.C.; Hermans, S.J.; Downer, N.L.; Parker, M.W.; Voss, A.K.; Thomas, T.; Baell, J.B. Discovery of acylsulfonohydrazide-derived inhibitors of the lysine acetyltransferase, KAT6A, as potent senescence-inducing anti-cancer agents (2020), J. Med. Chem., 63, 4655-4684 .
[Lamparter 2016] Lamparter, C.; Winn, L. Valproic acid exposure decreases Cbp/p300 protein expression and histone acetyltransferase activity in P19 cells (2016), Toxicol. Appl. Pharmacol., 306, 69-78 .